Kulyashov2020 - Genome-Scale Metabolic Model for Geobacillus icigianus (BioModels BIOMD0000001091): Selenocompound metabolism
Organism: Geobacillus icigianus
1 reaction and 2 genes.
The model assigns no subsystems; reactions are grouped by the KEGG pathway of their KEGG reaction, so a group may be only a fragment of its pathway.

- H+ + Selenophosphate + L-Seryl-tRNA(Sec) <=> Phosphate + L-Selenocysteinyl-tRNA(Sec) in the cytosol. selenophosphate:L-seryl-tRNASec selenium transferase (EC 2.9.1.1), encoded by KFX36765.1 and EP10_00390.